Pathway: tetrahydrofolate interconversion
Organism: Staphylococcus haemolyticus (strain JCSC1435)

Class: One-carbon metabolism

Member: Formate--tetrahydrofolate ligase, gene fhs (SH1190), UniProt Q4L776, EC 6.3.4.3
  (6S)-5,6,7,8-tetrahydrofolate + formate + ATP = (6R)-10-formyltetrahydrofolate + ADP + phosphate [RHEA:20221]
  Evidence for the pathway: by sequence model
Member: Bifunctional protein FolD, gene folD (SH1894), UniProt Q4L572, EC 1.5.1.5, 3.5.4.9
  (6R)-5,10-methylene-5,6,7,8-tetrahydrofolate + NADP(+) = (6R)-5,10-methenyltetrahydrofolate + NADPH [RHEA:22812]
  (6R)-5,10-methenyltetrahydrofolate + H2O = (6R)-10-formyltetrahydrofolate + H(+) [RHEA:23700]
  Evidence for the pathway: by sequence model
Member: Serine hydroxymethyltransferase, gene glyA (SH0922), UniProt Q4L7Z4, EC 2.1.2.1
  (6R)-5,10-methylene-5,6,7,8-tetrahydrofolate + glycine + H2O = (6S)-5,6,7,8-tetrahydrofolate + L-serine [RHEA:15481]
  Cofactors: pyridoxal 5'-phosphate
  Location: Cytoplasm
  Function: Catalyzes the reversible interconversion of serine and glycine with tetrahydrofolate (THF) serving as the one-carbon carrier. This reaction serves as the major source of one-carbon groups required for the biosynthesis of purines, thymidylate, methionine, and other important biomolecules. Also exhibits THF-independent aldolase activity toward beta-hydroxyamino acids, producing glycine and aldehydes, via a retro-aldol mechanism.
  Evidence for the pathway: by sequence model
